# 6-Hydroxymelatonin
KEGG compound C05643

Properties
  Formula: C13H16N2O3
  Exact mass: 248.1161
  Mol weight: 248.28

Reactions
  Melatonin + [Reduced NADPH---hemoprotein reductase] + Oxygen <=> 6-Hydroxymelatonin + [Oxidized NADPH---hemoprotein reductase] + H2O (R03629, EC 1.14.14.1)

Pathways
  Tryptophan metabolism (map00380)

Cross-references
  CAS: 2208-41-5
  PubChem: 7954
  ChEBI: 2198
  J-GLOBAL: J102.947I
